# H19 (H19 imprinted maternally expressed transcript)

Organism: Homo sapiens
Source: CollecTRI2
Regulator class: other regulator or complex
Content: signed links from curated resources and from text mining of abstracts (ExTRI2); counts in brackets are statements of an increase or a decrease

Activated targets (2):
- CDX2 (caudal type homeobox 2): Pavlidis2021; PMID 23743205
- IGF2 (insulin like growth factor 2): Pavlidis2021 (0 up, 2 down); PMID 23406902
